# Proto-oncogene serine/threonine-protein kinase pim-1 (gene PIM1, UniProt Q9N0P9, BMDBP01226)

Organism: Bos taurus
Type: enzyme
EC: 2.7.11.1
General function: Involved in ATP binding
Specific function: Proto-oncogene with serine/threonine kinase activity involved in cell survival and cell proliferation and thus providing a selective advantage in tumorigenesis. Exerts its oncogenic activity through: the regulation of MYC transcriptional activity, the regulation of cell cycle progression and by phosphorylation and inhibition of proapoptotic proteins (BAD, MAP3K5). Phosphorylation of MYC leads to an increase of MYC protein stability and thereby an increase of transcriptional activity. The stabilization of MYC exerted by PIM1 might explain partly the strong synergism between these two oncogenes in tumorigenesis. Mediates survival signaling through phosphorylation of BAD, which induces release of the anti-apoptotic protein Bcl-X(L)/BCL2L1. Phosphorylation of MAP3K5, an other proapoptotic protein, by PIM1, significantly decreases MAP3K5 kinase activity and inhibits MAP3K5-mediated phosphorylation of JNK and JNK/p38MAPK subsequently reducing caspase-3 activation and cell apoptosis. Stimulates cell cycle progression at the G1-S and G2-M transitions by phosphorylation of CDC25A and CDC25C. Phosphorylation of CDKN1A, a regulator of cell cycle progression at G1, results in the relocation of CDKN1A to the cytoplasm and enhanced CDKN1A protein stability. Promote cell cycle progression and tumorigenesis by down-regulating expression of a regulator of cell cycle progression, CDKN1B, at both transcriptional and post-translational levels. Phosphorylation of CDKN1B,induces 14-3-3 protein binding, nuclear export and proteasome-dependent degradation. May affect the structure or silencing of chromatin by phosphorylating HP1 gamma/CBX3. Acts also as a regulator of homing and migration of bone marrow cells involving functional interaction with the CXCL12-CXCR4 signaling axis (By similarity).

## Associated metabolites
ADP